very-long-chain enoyl-CoA reductase
Rhea reaction RHEA:14473

Enzyme classification: EC 1.3.1.93, very-long-chain enoyl-CoA reductase
Equation: a very-long-chain 2,3-saturated fatty acyl-CoA + NADP(+) = a very-long-chain (2E)-enoyl-CoA + NADPH + H(+)
Left side:
- a very-long-chain 2,3-saturated fatty acyl-CoA [very long-chain 3-substituted propanoyl-CoA(4−)]: CHEBI:83724; formula C24H35N7O17P3SR, charge -4; SMILES *CCC(=O)SCCNC(=O)CCNC(=O)[C@H](O)C(C)(C)COP(=O)([O-])OP(=O)([O-])OC[C@H]1O[C@@H](n2cnc3c(N)ncnc32)[C@H](O)[C@@H]1OP(=O)([O-])[O-]
- NADP(+) [NADP(3−)]: CHEBI:58349; formula C21H25N7O17P3, charge -3; SMILES NC(=O)c1ccc[n+]([C@@H]2O[C@H](COP(=O)([O-])OP(=O)([O-])OC[C@H]3O[C@@H](n4cnc5c(N)ncnc54)[C@H](OP(=O)([O-])[O-])[C@@H]3O)[C@@H](O)[C@H]2O)c1
Right side:
- a very-long-chain (2E)-enoyl-CoA [very long-chain 2,3-trans-enoyl CoA(4−)]: CHEBI:83728; formula C24H33N7O17P3SR, charge -4; SMILES */C=C/C(=O)SCCNC(=O)CCNC(=O)[C@H](O)C(C)(C)COP(=O)([O-])OP(=O)([O-])OC[C@H]1O[C@@H](n2cnc3c(N)ncnc32)[C@H](O)[C@@H]1OP(=O)([O-])[O-]
- NADPH [NADPH(4−)]: CHEBI:57783; formula C21H26N7O17P3, charge -4; SMILES NC(=O)C1=CN([C@@H]2O[C@H](COP(=O)([O-])OP(=O)([O-])OC[C@H]3O[C@@H](n4cnc5c(N)ncnc54)[C@H](OP(=O)([O-])[O-])[C@@H]3O)[C@@H](O)[C@H]2O)C=CC1
- H(+) [hydron]: CHEBI:15378; formula H, charge 1; SMILES [H+]
Reaction SMILES (left to right): *CCC(=O)SCCNC(=O)CCNC(=O)[C@H](O)C(C)(C)COP(=O)([O-])OP(=O)([O-])OC[C@H]1O[C@@H](N2C=NC3=C2N=CN=C3N)[C@H](O)[C@@H]1OP(=O)([O-])[O-].NC(=O)C1=CC=C[N+]([C@@H]2O[C@H](COP(=O)([O-])OP(=O)([O-])OC[C@H]3O[C@@H](N4C=NC5=C4N=CN=C5N)[C@H](OP(=O)([O-])[O-])[C@@H]3O)[C@@H](O)[C@H]2O)=C1>>*/C=C/C(=O)SCCNC(=O)CCNC(=O)[C@H](O)C(C)(C)COP(=O)([O-])OP(=O)([O-])OC[C@H]1O[C@@H](N2C=NC3=C2N=CN=C3N)[C@H](O)[C@@H]1OP(=O)([O-])[O-].NC(=O)C1=CN([C@@H]2O[C@H](COP(=O)([O-])OP(=O)([O-])OC[C@H]3O[C@@H](N4C=NC5=C4N=CN=C5N)[C@H](OP(=O)([O-])[O-])[C@@H]3O)[C@@H](O)[C@H]2O)C=CC1.[H+]
Status: approved, chemically balanced.
Gene Ontology function: GO:0102758 very-long-chain enoyl-CoA reductase activity
Cross-references: MetaCyc RXN-7711; KEGG R10828
Specific form of: a (2E)-enoyl-CoA + NADPH + H(+) = a 2,3-saturated acyl-CoA + NADP(+) (RHEA:33763)
General form of 22 reaction(s):
- (2E)-tetracosenoyl-CoA + NADPH + H(+) = tetracosanoyl-CoA + NADP(+) (RHEA:39203)
- (2E)-hexacosenoyl-CoA + NADPH + H(+) = hexacosanoyl-CoA + NADP(+) (RHEA:39215)
- (2E)-octacosenoyl-CoA + NADPH + H(+) = octacosanoyl-CoA + NADP(+) (RHEA:39227)
- (2E)-triacontenoyl-CoA + NADPH + H(+) = triacontanoyl-CoA + NADP(+) (RHEA:39239)
- (2E,15Z)-tetracosadienoyl-CoA + NADPH + H(+) = (15Z)-tetracosenoyl-CoA + NADP(+) (RHEA:39275)
- (2E,9Z,12Z,15Z,18Z)-tetracosapentaenoyl-CoA + NADPH + H(+) = (9Z,12Z,15Z,18Z)-tetracosatetraenoyl-CoA + NADP(+) (RHEA:39347)
- (2E,11Z,14Z,17Z,20Z)-hexacosapentaenoyl-CoA + NADPH + H(+) = (11Z,14Z,17Z,20Z)-hexacosatetraenoyl-CoA + NADP(+) (RHEA:39355)
- (2E,13Z,16Z,19Z,22Z)-octacosapentaenoyl-CoA + NADPH + H(+) = (13Z,16Z,19Z,22Z)-octacosatetraenoyl-CoA + NADP(+) (RHEA:39367)
- (2E,15Z,18Z,21Z,24Z)-triacontapentaenoyl-CoA + NADPH + H(+) = (15Z,18Z,21Z,24Z)-triacontatetraenoyl-CoA + NADP(+) (RHEA:39379)
- (2E,17Z,20Z,23Z,26Z)-dotriacontapentaenoyl-CoA + NADPH + H(+) = (17Z,20Z,23Z,26Z)-dotriacontatetraenoyl-CoA + NADP(+) (RHEA:39391)
- (2E,19Z,22Z,25Z,28Z)-tetratriacontapentaenoyl-CoA + NADPH + H(+) = (19Z,22Z,25Z,28Z)-tetratriacontatetraenoyl-CoA + NADP(+) (RHEA:39403)
- (2E,21Z,24Z,27Z,30Z)-hexatriacontapentaenoyl-CoA + NADPH + H(+) = (21Z,24Z,27Z,30Z)-hexatriacontatetraenoyl-CoA + NADP(+) (RHEA:39415)
- (2E,23Z,26Z,29Z,32Z)-octatriacontapentaenoyl-CoA + NADPH + H(+) = (23Z,26Z,29Z,32Z)-octatriacontatetraenoyl-CoA + NADP(+) (RHEA:39427)
- (2E,9Z,12Z,15Z,18Z,21Z)-tetracosahexaenoyl-CoA + NADPH + H(+) = (9Z,12Z,15Z,18Z,21Z)-tetracosapentaenoyl-CoA + NADP(+) (RHEA:39479)
- (2E,11Z,14Z,17Z,20Z,23Z)-hexacosahexaenoyl-CoA + NADPH + H(+) = (11Z,14Z,17Z,20Z,23Z)-hexacosapentaenoyl-CoA + NADP(+) (RHEA:39491)
- (2E,13Z,16Z,19Z,22Z,25Z)-octacosahexaenoyl-CoA + NADPH + H(+) = (13Z,16Z,19Z,22Z,25Z)-octacosapentaenoyl-CoA + NADP(+) (RHEA:39503)
- (2E,15Z,18Z,21Z,24Z,27Z)-triacontahexaenoyl-CoA + NADPH + H(+) = (15Z,18Z,21Z,24Z,27Z)-triacontapentaenoyl-CoA + NADP(+) (RHEA:39515)
- (2E,17Z,20Z,23Z,26Z,29Z)-dotriacontahexaenoyl-CoA + NADPH + H(+) = (17Z,20Z,23Z,26Z,29Z)-dotriacontapentaenoyl-CoA + NADP(+) (RHEA:39527)
- (2E,19Z,22Z,25Z,28Z,31Z)-tetratriacontahexaenoyl-CoA + NADPH + H(+) = (19Z,22Z,25Z,28Z,31Z)-tetratriacontapentaenoyl-CoA + NADP(+) (RHEA:39539)
- (2E,21Z,24Z,27Z,30Z,33Z)-hexatriacontahexaenoyl-CoA + NADPH + H(+) = (21Z,24Z,27Z,30Z,33Z)-hexatriacontapentaenoyl-CoA + NADP(+) (RHEA:39551)
- (2E,23Z,26Z,29Z,32Z,35Z)-octatriacontahexaenoyl-CoA + NADPH + H(+) = (23Z,26Z,29Z,32Z,35Z)-octatriacontapentaenoyl-CoA + NADP(+) (RHEA:39563)
- (2E,17Z)-hexacosadienoyl-CoA + NADPH + H(+) = (17Z)-hexacosenoyl-CoA + NADP(+) (RHEA:85835)

Enzymes curated in Swiss-Prot (8 proteins, 8 organisms):
- Homo sapiens (Human): TECR, Very-long-chain enoyl-CoA reductase (Q9NZ01; physiological direction right-to-left; experimental; PMID:12482854)
- Saccharomyces cerevisiae (strain ATCC 204508 / S288c) (Baker's yeast): TSC13, Very-long-chain enoyl-CoA reductase (Q99190; physiological direction right-to-left; experimental; PMID:11113186)
- Arabidopsis thaliana (Mouse-ear cress): ECR, Very-long-chain enoyl-CoA reductase (Q9M2U2; curator inference; PMID:14673020, PMID:15829606)
- Bos taurus (Bovine): TECR, Very-long-chain enoyl-CoA reductase (Q3ZCD7; physiological direction right-to-left; by similarity)
- Caenorhabditis elegans: art-1, Probable very-long-chain enoyl-CoA reductase art-1 (Q9N5Y2; by similarity)
- Dictyostelium discoideum (Social amoeba): gpsn2, Very-long-chain enoyl-CoA reductase (Q55C17; by similarity)
- Mus musculus (Mouse): Tecr, Very-long-chain enoyl-CoA reductase (Q9CY27; physiological direction right-to-left; by similarity)
- Rattus norvegicus (Rat): Tecr, Very-long-chain enoyl-CoA reductase (Q64232; physiological direction right-to-left; by similarity)

Literature: PMID:15958487, PMID:14673020, PMID:11113186, PMID:15829606
